MAPK activation in TLR cascade

Organism: Gallus gallus
Source: Reactome R-GGA-451524; GO: MAPK cascade (GO:0000165)

Part of: NFkB and MAPK activation mediated by TRAF6; TRAF6 mediated induction of proinflammatory cytokines; NFkB and MAPK activation mediated by TRAF6 upon TLR7 or TLR21 stimulation
Sub-pathways:
- Activated TAK1 mediates Jun kinases (JNK) phosphorylation and activation
- Activated TAK1 mediates p38 MAP kinase phosphorylation
- ERK activation

The mitogen activated protein kinase (MAPK) cascade, one of the most ancient and evolutionarily conserved signaling pathways, is involved in many processes of immune responses. The MAP kinases cascade transduces signals from the cell membrane to the nucleus in response to a wide range of stimuli (Chang and Karin, 2001; Johnson et al, 2002).
There are three major groups of MAP kinases
the extracellular signal-regulated protein kinases ERK1/2,
the p38 MAP kinase
and the c-Jun NH-terminal kinases JNK.
ERK1 and ERK2 are activated in response to growth stimuli. Both JNKs and p38-MAPK are activated in response to a variety of cellular and environmental stresses. The MAP kinases are activated by dual phosphorylation of Thr and Tyr within the tripeptide motif Thr-Xaa-Tyr. The sequence of this tripeptide motif is different in each group of MAP kinases: ERK (Thr-Glu-Tyr); p38 (Thr-Gly-Tyr); and JNK (Thr-Pro-Tyr).
MAPK activation is mediated by signal transduction in the conserved three-tiered kinase cascade: MAPKKKK (MAP4K or MKKKK or MAPKKK Kinase) activates the MAPKKK. The MAPKKKs then phosphorylates a dual-specificity protein kinase MAPKK, which in turn phosphorylates the MAPK.
The dual specificity MAP kinase kinases (MAPKK or MKK) differ for each group of MAPK. The ERK MAP kinases are activated by the MKK1 and MKK2; the p38 MAP kinases are activated by MKK3, MKK4, and MKK6; and the JNK pathway is activated by MKK4 and MKK7. The ability of MAP kinase kinases (MKKs, or MEKs) to recognize their cognate MAPKs is facilitated by a short docking motif (the D-site) in the MKK N-terminus, which binds to a complementary region on the MAPK. MAPKs then recognize many of their targets using the same strategy, because many MAPK substrates also contain D-sites.
The upstream signaling events in the TLR cascade that initiate and mediate the ERK signaling pathway remain unclear.
Evidence (PubMed): 19196711, 12471242, 16301747, 15837794

Members (sub-pathways included) (29): DUSP14, DUSP16, DUSP3, DUSP4, DUSP5, DUSP8, ENSGALP00000020155, JUN, MAP2K2, MAP2K4, MAP3K7, MAP3K7IP3, MAPK10, MAPK12, MAPK13, MAPK14, MAPK3, MAPK8, MAPK9, MAPKAPK2, MAPKAPK3, MKP1, MKP3, RCJMB04_15c17, RCJMB04_18i8, RCJMB04_25f21, RCJMB04_29d24, RCJMB04_8f10, TRAF6